Flaviolin (cpd17995) in ModelSEED biochemistry

formula C10H5O5, charge -1; SMILES O=C1[CH-]C(=O)c2c(O)cc(O)cc2C1=O; InChIKey QMOPWNWMZWVKBP-UHFFFAOYSA-N

Synonyms: 2,5,7-Trihydroxy-1,4-naphthalenedione; 2,5,7-trihydroxynaphthalene-1,4-dione; 4,5,7-trihydroxynaphthalene-1,2-dione; 5,7-dihydroxy-1,4-dioxo-1,4-dihydronaphthalen-2-olate

KEGG C18012; MetaCyc CPD-10679; ChEBI 58696

Formed in:
- H2O + 1,3,6,8-Naphthalenetetrol <=> 5 H+ + Flaviolin (rxn25941)
- O2 + 1,3,6,8-Naphthalenetetrol => H2O + H+ + Flaviolin (rxn41887)
Consumed in:
- NADPH + O2 + H+ + 2 Flaviolin => 2 H2O + NADP + 3,3'-Biflaviolin (rxn14013, EC 1.14.21.7)
- NADPH + O2 + H+ + 2 Flaviolin => 2 H2O + NADP + 3,8'-Biflaviolin (rxn14083, EC 1.14.21.7)
- O2 + 2 H+ + 2 Flaviolin + 2 Reduced-ferredoxins <=> 2 H2O + 3,3'-Biflaviolin + 2 Oxidized-ferredoxins (rxn43741, EC 1.14.19.69)
- NADH + O2 + H+ + Flaviolin => H2O + NAD + 2,5,7,8-tetrahydroxynaphthalene-1,4-dione (rxn44328)
- O2 + 2 H+ + 2 Flaviolin + 2 Reduced-ferredoxins <=> 2 H2O + 3,8'-Biflaviolin + 2 Oxidized-ferredoxins (rxn45671)
- Geranyldiphosphate + Flaviolin <=> PPi + 2,5,7-trihydroxy-3-(3,7-dimethylocta-1,6-dien-3-yl)naphthalene-1,4-dione (rxn48521, EC 2.5.1.123)
- Geranyldiphosphate + Flaviolin <=> PPi + 3-linalylflaviolin (rxn49140)
- O2 + H+ + 2 Flaviolin + 2 reduced [2Fe-2S]-[ferredoxin] <=> 2 H2O + 3,3'-Biflaviolin + 2 oxidized [2Fe-2S]-[ferredoxin] (rxn49734)
- O2 + H+ + 2 Flaviolin + 2 reduced [2Fe-2S]-[ferredoxin] <=> 2 H2O + 3,8'-biflaviolin + 2 oxidized [2Fe-2S]-[ferredoxin] (rxn49735)